Pathway figure: Schematic representation of the P2Y1- or P2Y12-activated G protein cycle
Paper: Delineation of ligand binding and receptor signaling activities of purified P2Y receptors reconstituted with heterotrimeric G proteins. Erik T. Bodor, et al. Purinergic Signal. 2004 Dec;1(1):43-49. PMC2096568, F4
Candidate Homo sapiens genes, from OCR of the figure and alias matching: P2RY12, SLC2A4RG, RASA1, WDTC1

Caption: Schematic representation of the P2Y1- or P2Y12-activated G protein cycle. Agonist activation of either the P2Y1 or the P2Y12 receptor causes an increase in the rate of guanine nucleotide exchange on Gαq or Gαi, respectively, whereby GTP replaces GDP, creating the active species Gα-GTP. The signaling pathway is turned off by hydrolysis of bound GTP to GDP by the G protein. GAPs, such as RGS proteins, or PLC-β in the case of Gαq, augment the rate of GTP hydrolysis. Hence, two important rate limiting steps exist in the signaling pathway: (1) the rate of guanine nucleotide exchange (regulated by the agonist-activated receptor acting as a GEF) and (2) the rate of GTP hydrolysis (regulated by GAPs).
